HSD17B2: pathway-derived functional interactions
Reactome functional interaction network. Organism: Homo sapiens.

- HSD17B2 is acted on by [expression control] PGR, TFAP2A.